# Xylazine
KEGG drug group DG01321

Class:
- Cardiovascular agent
- DG01456  Adrenergic receptor agonist
- DG01450  alpha-Adrenergic receptor agonist
- DG01449  alpha2-Adrenergic receptor agonist

Members:
- D08683  Xylazine (USP/INN)
- D06344  Xylazine hydrochloride (USP)
